pyridoxal oxidase
EC 1.2.3.8
Class: Oxidoreductases > Acting on the aldehyde or oxo group of donors > With oxygen as acceptor
Systematic name: pyridoxal:oxygen 4-oxidoreductase

[Reaction]
- pyridoxal + H2O + O2 = 4-pyridoxate + (?)

[Reactions in KEGG]
- Pyridoxal + Oxygen + H2O <=> 4-Pyridoxate + Hydrogen peroxide (R01709)

[Substrates]
- pyridoxal; H2O; O2

[Products]
- 4-pyridoxate

[Pathways]
- Vitamin B6 metabolism (map00750)
- Metabolic pathways (map01100)
- Microbial metabolism in diverse environments (map01120)

[Comment]
- A molybdenum protein.

[History]
- EC 1.2.3.8 created 1984

[References]
- Hanly and E.W. Preliminary characterization and physical properties of pyridoxal oxidase activity from Drosophila melanogaster. Mol Gen Genet 180:455-462 (1980)
- Warner et al. Molybdenum hydroxylases in Drosophila. I. Preliminary studies of pyridoxal oxidase. Mol Gen Genet 180:449-453 (1980)
